D-gluconate degradation in Arabidopsis thaliana (Mouse-ear cress)

Class: Carbohydrate acid metabolism

Member: Gluconokinase, gene At2g16790, UniProt Q9SLE0, EC 2.7.1.12
  D-gluconate + ATP = 6-phospho-D-gluconate + ADP + H(+) [RHEA:19433]
  Function: Phosphorylates gluconate to 6-phosphogluconate.
  Evidence for the pathway: by similarity
